Curated chemical-gene interactions, Comparative Toxicogenomics Database
Organism: Mus musculus

Effects on cell and tissue processes:
- [2-chloroethyl ethyl sulfide affects metabolic process] which results in increased abundance of the compound, in Plasma (PMID 34534560)

Compound: Pentosephosphates (MeSH D010428)
